Centriole proteins

Organism: Plasmodium falciparum 3D7
Source: Malaria Parasite Metabolic Pathways (MPMP)

Category: Genetic Information Processing > Chromosome structure (Mitosis and Chromosome Separation)

Proteins in the map:
- PF3D7_0422300
- PF3D7_0903700: alpha tubulin 1
- PF3D7_1008700: tubulin beta chain
- PF3D7_0803700: tubulin gamma chain
- PF3D7_1475700: tubulin epsilon chain, putative
- PF3D7_0613500: AP-3 complex subunit beta, putative
- PF3D7_1138600: beta-catenin-like protein 1, putative
- PF3D7_0410600
- PF3D7_1350400: ubiquitin-activating enzyme E1, putative
- PF3D7_0303500: spindle pole body protein, putative
- PF3D7_1339800: mitotic-spindle organizing protein 1, putative
- PF3D7_1458500
- PF3D7_0607600: spindle assembly abnormal protein 6, putative
- PF3D7_1316400: SAS6-like protein, putative
- PF3D7_1228300: NIMA related kinase 1
- PF3D7_1027700: centrin-3
- PF3D7_1105500: centrin-4
- PF3D7_1446600: centrin-2
- PF3D7_0107000: centrin-1
- PF3D7_0702900: centrin, putative
- PF3D7_1454300: snf1-related serine/threonine protein kinase kin
- PF3D7_1356900: protein kinase 5
- PF3D7_1367000: suppressor of kinetochore protein 1, putative
